Reaction: UTP (MNXM1101474) + beta-L-arabinose 1-phosphate (MNXM1105775) + H(+) (MNXM1) = UDP-beta-L-arabinopyranose (MNXM1108369) + diphosphate (MNXM11)
Mass and charge balanced.

The same reaction in each source database:
- KEGG: UTP + beta-L-Arabinose 1-phosphate <=> Diphosphate + UDP-L-arabinose
- MetaCyc: H+ + beta-L-arabinose 1-phosphate + UTP <=> UDP-beta-L-arabinopyranose + diphosphate
- ModelSEED: UTP + beta-L-Arabinose 1-phosphate = PPi + UDP-L-arabinose
- ModelSEED: UTP + beta-L-Arabinose 1-phosphate = PPi + UDP-L-ARABINOSE

Names: UTP:beta-L-arabinose-1-phosphate uridylyltransferase; R03077; RXN-7401.c; aldose-1-phosphate nucleotidyltransferase; UTP-monosaccharide-1-phosphate uridylyltransferase
EC numbers: 2.7.7.37 (aldose-1-phosphate nucleotidyltransferase); 2.7.7.64 (UTP-monosaccharide-1-phosphate uridylyltransferase)
Source identifiers: KEGG R03077, MetaCyc RXN-7401, ModelSEED rxn06306, ModelSEED rxn24286
MetaNetX MNXR192326
